phenylalanine transaminase:aspC (Aspartate aminotransferase, aspC, UniProt P00509)

Organism: Escherichia coli K-12
EC: 2.6.1.1
Copies in the complex: 2

Reactions catalysed:
Phenylpyruvic acid + L-Glutamic acid => Oxoglutaric acid + L-Phenylalanine

Function:
Involved in transferase activity. L-aspartate + 2-oxoglutarate = oxaloacetate + L-glutamate.